Mannose type O-glycan biosynthesis in Sungouiella intermedia
Subsystem of sintGEM, a genome-scale metabolic model of Sungouiella intermedia. It holds 1 reaction and 3 genes.

1. dolichyl-phosphate-mannose--protein mannosyltransferase, EC 2.4.1.109
   dolichyl D-mannosyl phosphate => dolichyl phosphate + H+ + mannan  (endoplasmic reticulum)
   Genes: (YGR199W and YDL095W) or (YGR199W and YDL095W) or (YGR199W and YDL095W) or (YGR199W and YDL095W) or YDL095W or YJR143C or YGR199W or YDL095W or YGR199W